Organism: Bacillus subtilis 168
Source: SubtiWiki

Genes in order:
1. cssR (BSU_33010): two-component response regulator (OmpR family)
2. cssS (BSU_33020): two-component sensor kinase

Activated by: cssR
Sigma factor: sigA

Operon: cssR to cssS operon
